MNXR136605: rll_501

Reaction: 9 NADH + 9 acetyl-CoA + 9 FADH2 + diphosphate + AMP = 9 FAD + octadecanoate + ATP + 9 CoA + 9 NAD(+)
Not balanced or not checked.
Compounds:
- NADH (MNXM10; chebi:57945), C21H27N7O14P2, charge -2, SMILES NC(=O)C1=CN([C@@H]2O[C@H](COP(=O)([O-])OP(=O)([O-])OC[C@H]3O[C@@H](N4C=NC5=C4N=CN=C5N)[C@H](O)[C@@H]3O)[C@@H](O)[C@H]2O)C=CC1
- acetyl-CoA (MNXM1104266; chebi:57288), C23H34N7O17P3S, charge -4, SMILES CC(=O)SCCNC(=O)CCNC(=O)[C@H](O)C(C)(C)COP(=O)([O-])OP(=O)([O-])OC[C@H]1O[C@@H](N2C=NC3=C2N=CN=C3N)[C@H](O)[C@@H]1OP(=O)([O-])[O-]
- FADH2 (MNXM1105762; chebi:58307), C27H33N9O15P2, charge -2, SMILES CC1=CC2=C(C=C1C)N(C[C@H](O)[C@H](O)[C@H](O)COP(=O)([O-])OP(=O)([O-])OC[C@H]1O[C@@H](N3C=NC4=C3N=CN=C4N)[C@H](O)[C@@H]1O)C1=C(N2)C(=O)NC(=O)N1
- diphosphate (MNXM11; chebi:33019), HO7P2, charge -3, SMILES [H]OP(=O)([O-])OP(=O)([O-])[O-]
- AMP (MNXM728294; chebi:456215), C10H12N5O7P, charge -2, SMILES NC1=NC=NC2=C1N=CN2[C@@H]1O[C@H](COP(=O)([O-])[O-])[C@@H](O)[C@H]1O
- FAD (MNXM1364149; chebi:57692), C27H33N9O15P2, charge 0, SMILES CC1=CC2=C(C=C1C)N(C[C@H](O)[C@H](O)[C@H](O)COP(=O)(O)OP(=O)(O)OC[C@H]1O[C@@H](N3C=NC4=C3N=CN=C4N)[C@H](O)[C@@H]1O)C1=NC(=O)NC(=O)C1=N2
- octadecanoate (MNXM236; chebi:25629), C18H35O2, charge -1, SMILES CCCCCCCCCCCCCCCCCC(=O)[O-]
- ATP (MNXM3; chebi:30616), C10H12N5O13P3, charge -4, SMILES NC1=NC=NC2=C1N=CN2[C@@H]1O[C@H](COP(=O)([O-])OP(=O)([O-])OP(=O)([O-])[O-])[C@@H](O)[C@H]1O
- CoA (MNXM727276; chebi:57287), C21H32N7O16P3S, charge -4, SMILES CC(C)(COP(=O)([O-])OP(=O)([O-])OC[C@H]1O[C@@H](N2C=NC3=C2N=CN=C3N)[C@H](O)[C@@H]1OP(=O)([O-])[O-])[C@@H](O)C(=O)NCCC(=O)NCCS
- NAD(+) (MNXM8; chebi:57540), C21H26N7O14P2, charge -1, SMILES NC(=O)C1=CC=C[N+]([C@@H]2O[C@H](COP(=O)([O-])OP(=O)([O-])OC[C@H]3O[C@@H](N4C=NC5=C4N=CN=C5N)[C@H](O)[C@@H]3O)[C@@H](O)[C@H]2O)=C1

The same reaction in each source database:
- ModelSEED rxn11308 (rll_501): ATP + 9 NAD + 9 CoA + 9 FAD + ocdca = 9 NADH + PPi + AMP + 9 Acetyl-CoA + 9 H+ + 9 FADH2
